ENPP1 (Homo sapiens): relations recorded in PathBank
The pairs below are inferred automatically from reactions and complexes. Any citations are for those, not for the pair itself.

ENPP1 catalyses a step that follows the step catalysed by AARS1; AARS2; ACSS1 [PMID 1121274, 1679347, 3194209, 4326157, 6378901, 8241273 and 1 more]; ACSS2; ACSS3; ADSL; AMPD1; APRT; ASNS; ASS1; CARS1; DARS1; DBH; EARS2; EPRS1; FARSA; FARSB; GARS1; GMPS; GPD1; HARS1; HARS2; IARS1; KARS1; LARS1.
ENPP1 catalyses a step that follows the step catalysed by LDHA; MARS1; MTHFR; NARS1; NUDT5; PDE4D; PRPS1L1; QARS1; RARS1; RARS2; SARS1; SEPHS2; TARS1; TPK1; VARS1; WARS1; WARS2; YARS1.
ENPP1 catalyses a step that precedes the step catalysed by ACSS1 [PMID 1121274, 1679347, 3194209, 4326157, 6378901, 8241273 and 1 more]; ACSS2 [PMID 3741411, 6884990, 10843999, 10884298, 12239217, 12543708 and 2 more]; ACSS3; ADSL; AK1 [PMID 1315502]; ALDH6A1 [PMID 1121274, 1527093, 1679347, 3194209, 6378901, 6418146 and 2 more]; AMPD1 [PMID 1315502, 1400401, 1429593, 2345176, 8001561, 9857047]; APRT; AQP1; AQP2; AQP3; ASNS; DARS1; EPRS1; GCH1; GCHFR; LDHA; MAT2A; MAT2B; NARS1; PRPS1L1; SEPHS2.